Organism: Yersinia pestis bv. Antiqua (strain Angola)

Member: N-acetylmuramic acid 6-phosphate etherase, gene murQ (YpAngola_A3619), UniProt A9R410, EC 4.2.1.126
  N-acetyl-D-muramate 6-phosphate + H2O = N-acetyl-D-glucosamine 6-phosphate + (R)-lactate [RHEA:26410]
  Evidence for the pathway: by sequence model

Pathway: 1,6-anhydro-N-acetylmuramate degradation (amino-sugar metabolism) in Yersinia pestis bv. Antiqua (strain Angola).
